TAF9: pathway-derived functional interactions
Reactome functional interaction network. Organism: Homo sapiens.

- TAF9 acts on [activation, expression control, inhibition] HDAC2.
- TAF9 acts on [catalysis, same complex, shared input] ELL, ELL2, ELL3, ICE1, ICE2, INTS1, INTS10, INTS11, INTS12, INTS13, INTS14, INTS2, INTS3, INTS4, INTS5, INTS6, INTS7, INTS8, INTS9, NABP1, NABP2, ZC3H8.
- TAF9 acts on and is inhibited (-) by [activation, inhibition] SNAI2.
- TAF9 acts on and is inhibited (-) by [catalysis, inhibition, same reaction] TP53.
- TAF9 is acted on by [activation] PCF11, SSU72, SUPT4H1, SUPT5H.
- TAF9 is acted on by [catalysis, same complex, shared input] CCNH, CDK7, ERCC2, ERCC3, GTF2F1, GTF2F2, GTF2H1, GTF2H2, GTF2H3, GTF2H4, GTF2H5, MNAT1, POLR2A, POLR2B, POLR2C, POLR2D, POLR2E, POLR2F, POLR2G, POLR2H, POLR2I, POLR2J, POLR2K, POLR2L.
- TAF9 is acted on by [expression control] CEBPB, HEY1, RXRA, TCF7L2.
- TAF9 is functionally linked, without direction, to [same complex, same reaction, shared input] SP1.
- TAF9 is functionally linked, without direction, to [same complex, shared input] CCNK, CCNT1, CCNT2, CDK9, GTF2A1, GTF2A2, GTF2B, GTF2E1, GTF2E2, KAT2A, MAX, MYC, NCBP1, NCBP2, PHAX, POU2F1, POU2F2, RPAP2, RPRD1A, RPRD1B, RPRD2, SNAPC1, SNAPC2, SNAPC3, SNAPC4, SNAPC5, SRRT, SUPT3H, SUPT7L, TAF10, TAF12, TBP, TRRAP, ZNF143.
- TAF9 is functionally linked, without direction, to [same complex] ATXN7, ATXN7L3, ENY2, SAP130, SGF29, SUPT20H, TADA1, TADA2B, TADA3, TAF1, TAF11, TAF13, TAF15, TAF1L, TAF2, TAF3, TAF4, TAF4B, TAF5, TAF5L, TAF6, TAF6L, TAF7, TAF8, TAF9B, USP22.
- TAF9 is functionally linked, without direction, to [same reaction] CARM1, CREBBP, EP300, POU4F1, PRMT1, SMARCA4, ZNF385A.